MNXR197900: 2,2-dialkylglycine decarboxylase (pyruvate)

Reaction: L-alanine (MNXM1105732) + a dialkyl ketone (MNXM1364677) + CO2 (MNXM13) = H(+) (MNXM1) + pyruvate (MNXM23) + 2,2-dialkylglycine (MNXM735938)
Mass and charge balanced.
EC numbers: 4.1.1.64 (2,2-dialkylglycine decarboxylase (pyruvate))

The same reaction in each source database:
- MetaCyc 4.1.1.64-RXN: a 2,2-dialkylglycine + H+ + pyruvate => a dialkyl ketone + L-alanine + CO2
